CCHCR1 (Homo sapiens): relations recorded in Comparative Toxicogenomics Database
Gene-to-gene relations here were derived automatically, often by joining two papers through a shared chemical. They need not mean that one gene acts on the other.

CCHCR1 has its expression controlled by NOG [PMID 27188386].
CCHCR1 is affected by (-)-demecolcine [PMID 23649840]; (-)-epigallocatechin 3-gallate [PMID 22079256]; 17beta-estradiol [PMID 31614463]; 2-palmitoylglycerol [PMID 37199045]; Arsenic [PMID 25304211]; CGP 52608 [PMID 28238834]; Selenium [PMID 19244175]; Vincristine [PMID 23649840]; Vitamin E [PMID 19244175]; aristolochic acid A [PMID 33212167]; bisphenol A [PMID 31601247, 33670352]; cisplatin [PMID 27594783]; dorsomorphin [PMID 27188386]; ethanol [PMID 20621659]; ethyl methanesulfonate [PMID 23649840]; methyl methanesulfonate [PMID 23649840]; methylmercury chloride [PMID 28001369]; paracetamol [PMID 22230336]; phenylmercury acetate [PMID 26272509, 27188386]; potassium chromate [PMID 22079256]; quercetin [PMID 21632981]; sodium arsenite [PMID 34032870]; sunitinib [PMID 31533062]; testosterone enanthate [PMID 17440010]; valproic acid [PMID 25979313, 26272509, 27188386, 28001369].
CCHCR1 is in a complex with RORA.